A, The canonical Wnt/Beta-catenin pathway and additional branches downstream of Axin/GSK-3
Wnt Signaling in Normal and Malignant Stem Cells. Dheeraj Bhavanasi, et al. Curr Stem Cell Rep. 2016 Dec;2(4):379-387. PMC5423672, F1

A, The canonical Wnt/β-catenin pathway and additional branches downstream of Axin/GSK-3. In the absence of Wnt (ligand), a destruction complex consisting of Axin, APC, GSK-3, and CK1 catalyzes sequential phosphorylation of β-catenin, leading to ubiquitylation by β-TRCP ubiquitin ligase and subsequent proteasomal degradation. Independently of β-catenin, GSK-3 destabilizes other proteins that are regulated by Wnt-STOP (Wnt-stabilization of proteins) signaling and also suppresses mTORC1 and the Hippo pathway effectors YAP and TAZ. B, Upon Wnt binding to Frizzled and LRP co-receptors, Axin is recruited to LRP and APC dissociates from the complex. GSK-3 phosphorylation of β-catenin is inhibited; unphosphorylated β-catenin accumulates, translocates to the nucleus, and binds to TCF, leading to Wnt target gene expression. Wnt mediated inhibition of GSK-3 also activates mTORC1 (proliferation, growth, translation), YAP/TAZ (Hippo signaling), and Wnt-STOP (protein stabilization) independently of but in parallel with β-catenin.

Possible Homo sapiens genes, matched automatically to the figure's text: WNT1, WNT2, WNT2B, WNT3, WNT3A, WNT4, WNT6, WNT7A, WNT7B, WNT8A, WNT8B, WNT9A, WNT9B, WNT10A, WNT10B, WNT11, WNT16, WNT5A, WNT5B, FZD1, FZD10, FZD2, FZD3, FZD4, FZD5, FZD6, FZD7, FZD8, FZD9, RPSA, LRP1, PTPRA, MVP, DVL1, DVL1P1, DVL2, DVL3, AXIN1, AXIN2, GSK3A, GSK3B, APC, PROC, MTOR, RPTOR, CTNNB1
